EC 3.2.1.B41: Thermus thermophilus beta-glycosidase (BRENDA)
BRENDA pathways: cellulose degradation

Protein:
- Thermus thermophilus [Fourage 2000]
- b-gly (A8WAC9); Thermus thermophilus, Thermus thermophilus HJ6 [Gu 2009]

Substrates and products:
- the enzyme has transglycosylation activity at high temperature and that various transfer products were formed in the reaction with lactose or cellobiose; Thermus thermophilus, Thermus thermophilus HJ6 [Gu 2009]
- the enzyme is highly specific for beta-linked sugars. The substrate can act not only as a glycosyl donor but also as a glycosyl acceptor. In addition, when the glucose is added to reaction mixtures, inhibition or activation is observed depending on both substrate concentration and temperature. A reaction model is proposed to explain the kinetic behavior of the enzyme. The scheme integrates the inhibition observed at high concentrations of substrate and the activation due to transglycosylation reactions implicating the existence of a transfer subsite; Thermus thermophilus [Fourage 2000]
- 4-nitrophenyl beta-D-cellobioside + H2O -> 4-nitrophenyl beta-D-glucoside + D-glucose; Thermus thermophilus [Fourage 2000]
- 4-nitrophenyl beta-D-fucopyranoside + H2O -> 4-nitrophenol + D-fucose; Thermus thermophilus, Thermus thermophilus HJ6 [Gu 2009]
- 4-nitrophenyl beta-D-fucoside + H2O -> 4-nitrophenol + beta-D-fucose; Thermus thermophilus [Fourage 2000]
- 4-nitrophenyl beta-D-galactopyranoside + H2O -> 4-nitrophenol + D-galactose; Thermus thermophilus, Thermus thermophilus HJ6 [Gu 2009]
- 4-nitrophenyl beta-D-galactoside + H2O -> 4-nitrophenol + D-galactose; Thermus thermophilus [Fourage 2000]
- 4-nitrophenyl beta-D-glucopyranoside + H2O -> 4-nitrophenol + D-glucose; Thermus thermophilus, Thermus thermophilus HJ6 [Gu 2009]
- 4-nitrophenyl beta-D-glucoside + H2O -> 4-nitrophenol + D-glucose; Thermus thermophilus [Fourage 2000]
- cellotetraose + H2O -> cellotriose + D-glucose; Thermus thermophilus [Fourage 2000]

Inhibitors (-):
- the substrate can act not only as a glycosyl donor but also as a glycosyl acceptor. In addition, when the glucose is added to reaction mixtures, inhibition or activation is observed depending on both substrate concentration and temperature. A reaction model is proposed to explain the kinetic behavior of the enzyme. The scheme integrates the inhibition observed at high concentrations of substrate and the activation due to transglycosylation reactions implicating the existence of a transfer subsite; Thermus thermophilus [Fourage 2000]

KM:
- when the kinetics are performed below 60°C, the enzyme is inhibited by high substrate concentrations. At temperatures higher than 60°C, the inhibition phenomenon is no longer observed but, on the contrary, an activation is obtained at high substrate concentrations. Around 60°C, the enzyme displays Michaelian behavior; Thermus thermophilus [Fourage 2000]
- 0.08 mM for 4-nitrophenyl beta-D-fucopyranoside (80°C, pH 8.5); Thermus thermophilus [Gu 2009]
- 0.1 mM for 4-nitrophenyl beta-D-glucoside (60°C, pH 7.0); Thermus thermophilus [Fourage 2000]
- 0.12 mM for 4-nitrophenyl beta-D-fucoside (60°C, pH 7.0); Thermus thermophilus [Fourage 2000]
- 0.16 mM for 4-nitrophenyl beta-D-glucopyranoside (80°C, pH 8.5); Thermus thermophilus [Gu 2009]
- 0.28 mM for 4-nitrophenyl beta-D-glucopyranoside (70°C, pH 8.5); Thermus thermophilus [Gu 2009]
- 0.39 mM for 4-nitrophenyl beta-D-glucopyranoside (60°C, pH 8.5); Thermus thermophilus [Gu 2009]
- 0.83 mM for 4-nitrophenyl beta-D-glucopyranoside (50°C, pH 8.5); Thermus thermophilus [Gu 2009]
- 1.74 mM for 4-nitrophenyl beta-D-galactopyranoside (80°C, pH 8.5); Thermus thermophilus [Gu 2009]
- 3.76 mM for 4-nitrophenyl beta-D-glucopyranoside (40°C, pH 8.5); Thermus thermophilus [Gu 2009]
- 5.6 mM for 4-nitrophenyl beta-D-galactoside (60°C, pH 7.0); Thermus thermophilus [Fourage 2000]
- for 4-nitrophenyl beta-D-glucopyranoside (Km-values decrease with an increase in temperature, whereas the kcat values increase, so the catalytic efficiency (kcat/Km) increases 70fold between 40°C and 80°C); Thermus thermophilus [Gu 2009]

kcat:
- 23.4 s-1 for 4-nitrophenyl beta-D-glucoside (60°C, pH 7.0); Thermus thermophilus [Fourage 2000]
- 29.7 s-1 for 4-nitrophenyl beta-D-fucoside (60°C, pH 7.0); Thermus thermophilus [Fourage 2000]
- 3.1 s-1 for 4-nitrophenyl beta-D-glucopyranoside (40°C, pH 8.5); Thermus thermophilus [Gu 2009]
- 3.17 s-1 for 4-nitrophenyl beta-D-glucopyranoside (50°C, pH 8.5); Thermus thermophilus [Gu 2009]
- 4.78 s-1 for 4-nitrophenyl beta-D-glucopyranoside (60°C, pH 8.5); Thermus thermophilus [Gu 2009]
- 7.56 s-1 for 4-nitrophenyl beta-D-glucopyranoside (70°C, pH 8.5); Thermus thermophilus [Gu 2009]
- 8.94 s-1 for 4-nitrophenyl beta-D-fucopyranoside (80°C, pH 8.5); Thermus thermophilus [Gu 2009]
- 82.9 s-1 for 4-nitrophenyl beta-D-galactoside (60°C, pH 7.0); Thermus thermophilus [Fourage 2000]
- 9.24 s-1 for 4-nitrophenyl beta-D-glucopyranoside (80°C, pH 8.5); Thermus thermophilus [Gu 2009]
- 9.64 s-1 for 4-nitrophenyl beta-D-galactopyranoside (80°C, pH 8.5); Thermus thermophilus [Gu 2009]
- for 4-nitrophenyl beta-D-glucopyranoside (Km-values decrease with an increase in temperature, whereas the kcat values increase, so the catalytic efficiency (kcat/Km) increases 70fold between 40°C and 80°C); Thermus thermophilus [Gu 2009]

kcat/KM:
- 0.82 mM-1 s-1 for 4-nitrophenyl beta-D-glucopyranoside (40°C, pH 8.5); Thermus thermophilus [Gu 2009]
- 104.83 mM-1 s-1 for 4-nitrophenyl beta-D-fucopyranoside (80°C, pH 8.5); Thermus thermophilus [Gu 2009]
- 12.22 mM-1 s-1 for 4-nitrophenyl beta-D-glucopyranoside (60°C, pH 8.5); Thermus thermophilus [Gu 2009]
- 14.8 mM-1 s-1 for 4-nitrophenyl beta-D-galactoside (60°C, pH 7.0); Thermus thermophilus [Fourage 2000]
- 227 mM-1 s-1 for 4-nitrophenyl beta-D-glucoside (60°C, pH 7.0); Thermus thermophilus [Fourage 2000]
- 247 mM-1 s-1 for 4-nitrophenyl beta-D-fucoside (60°C, pH 7.0); Thermus thermophilus [Fourage 2000]
- 27.45 mM-1 s-1 for 4-nitrophenyl beta-D-glucopyranoside (70°C, pH 8.5); Thermus thermophilus [Gu 2009]
- 3.83 mM-1 s-1 for 4-nitrophenyl beta-D-glucopyranoside (50°C, pH 8.5); Thermus thermophilus [Gu 2009]
- 5.56 mM-1 s-1 for 4-nitrophenyl beta-D-galactopyranoside (80°C, pH 8.5); Thermus thermophilus [Gu 2009]
- 57.12 mM-1 s-1 for 4-nitrophenyl beta-D-glucopyranoside (80°C, pH 8.5); Thermus thermophilus [Gu 2009]
- for 4-nitrophenyl beta-D-glucopyranoside (Km-values decrease with an increase in temperature, whereas the kcat values increase, so the catalytic efficiency (kcat/Km) increases 70fold between 40°C and 80°C); Thermus thermophilus [Gu 2009]

Localisation:
- extracellular; Thermus thermophilus [Gu 2009]

Subunits:
- monomer (1 * 45000, SDS-PAGE); Thermus thermophilus [Gu 2009]

Molecular weight:
- 45000 Da (SDS-PAGE); Thermus thermophilus [Gu 2009]
- 48700 Da (calculated from sequence); Thermus thermophilus [Gu 2009]
- 50000 Da (gel filtration); Thermus thermophilus [Gu 2009]

pH optimum:
- 8.5; Thermus thermophilus [Gu 2009]

pH range:
- 8-10 (pH 8.0: about 40% of maximal activity, pH 10.0: about 70% of maximal activity); Thermus thermophilus [Gu 2009]

Temperature optimum:
- 90 °C; Thermus thermophilus [Gu 2009]

Temperature range:
- 70-105 °C (70°C: about 55% of maximal activity, 105°C: about 60% of maximal activity); Thermus thermophilus [Gu 2009]

pI:
- 5.6 (calculated from sequence); Thermus thermophilus [Gu 2009]

Thermal stability:
- 95 °C (half-life: 30 min); Thermus thermophilus [Gu 2009]

Cloning:
- expressed in Escherichia coli; Thermus thermophilus [Gu 2009]
- overexpressed in Escherichia coli; Thermus thermophilus [Fourage 2000]

Names used:
- TtbetaGly; Thermus thermophilus [Gu 2009]

References:
[Fourage 2000] Fourage, L.; Dion, M.; Colas, B. Kinetic study of a thermostable beta-glycosidase of Thermus thermophilus. Effects of temperature and glucose on hydrolysis and transglycosylation reactions (2000), Glycoconj. J., 17, 377-383 .
[Gu 2009] Gu, N.; Kim, J.; Kim, H.; You, D.; Kim, H.; Jeon, S.; J. Biosci. Bioeng. 107, 21-26 (2009) Gene cloning and enzymatic properties of hyperthermostable beta-glycosidase from Thermus thermophilus HJ6